Ift57 (MGI:MGI:1921166)
Organism: Mus musculus
Type: Gene Ontology causal activity model

Annotated activities:
- Ift57 acts causally upstream of or within negative regulation of epithelial cell proliferation [PMID 21703454]
- Ift57 acts causally upstream of or within motile cilium assembly (occurs in node) [PMID 17027958]
- Ift57 acts causally upstream of or within apoptotic process [PMID 11788820]
- Ift57 acts causally upstream of or within intraciliary transport [PMID 19253336]
- Ift57 acts causally upstream of or within obsolete positive regulation of cysteine-type endopeptidase activity [PMID 11788820]
- Ift57 acts causally upstream of or within non-motile cilium assembly (occurs in keratinocyte) [PMID 21703454]
- Ift57 acts causally upstream of or within smoothened signaling pathway (occurs in embryo) [PMID 17027958]
- Ift57 acts causally upstream of or within left/right pattern formation (occurs in embryo) [PMID 17027958]
- Ift57 acts causally upstream of or within regulation of apoptotic process [PMID 11788820]
- Ift57 acts causally upstream of or within neural tube closure [PMID 17027958]
- Ift57 acts causally upstream of or within heart looping [PMID 17027958]
- Ift57 has protein binding; input Ift20 [PMID 21307337]
- Ift57 has protein binding; input Ift46 [PMID 17312020]
Other statements:
- Ift57 (located in Golgi apparatus) [PMID 11788820]
- Ift57 (located in centrosome) [PMID 19253336]
- Ift57 (located in ciliary basal body (part of fibroblast)) [PMID 23955340]
- Ift57 (located in ciliary basal body) [PMID 22922713]
- Ift57 (located in cilium) [PMID 19253336]
- Ift57 (located in dendrite terminus (part of retina; part of retina horizontal cell)) [PMID 20368623]
- Ift57 (located in dendrite terminus (part of retinal bipolar neuron; part of retina)) [PMID 20368623]
- Ift57 (located in photoreceptor connecting cilium (part of photoreceptor cell; part of photoreceptor layer)) [PMID 20368623]
- Ift57 (part of intraciliary transport particle B (part of gonadtroph)) [PMID 23810713]
- Ift57 (part of intraciliary transport particle B (part of metanephros)) [PMID 12821668]
- Ift57 (part of intraciliary transport particle B (part of retina)) [PMID 12821668]
- Ift57 (part of intraciliary transport particle B (part of testis)) [PMID 12821668]
- Ift57 (part of intraciliary transport particle B) [PMID 19253336]